Enzyme: proprotein convertase 1
EC 3.4.21.93
Class: Hydrolases > Acting on peptide bonds (peptidases) > Serine endopeptidases
Also called: prohormone convertase 3; neuroendocrine convertase 1; PC1

Reaction:
- Release of protein hormones, neuropeptides and renin from their precursors, generally by hydrolysis of -Lys-Arg! bonds

Comment:
- A Ca2+-dependent enzyme, maximally active at about pH 5.5. Substrates include pro-opiomelanocortin, prorenin, proenkephalin, prodynorphin, prosomatostatin and proinsulin. Unlike prohormone convertase 2, does not hydrolyse proluteinizing-hormone-releasing-hormone. Unusually, processing of prodynorphin occurs at a bond in which P2 is Thr. Present in the regulated secretory pathway of neuroendocrine cells, commonly acting co-operatively with prohormone convertase 2. In peptidase family S8 (subtilisin family)

Orthologs:
- proprotein convertase subtilisin/kexin type 1 (PCSK1, K01359): human PCSK1

History:
- EC 3.4.21.93 created 1996

References:
- Seidah NG et al. cDNA sequence of two distinct pituitary proteins homologous to Kex2 and furin gene products: tissue-specific mRNAs encoding candidates for pro-hormone processing proteinases. DNA Cell Biol 9:415-24 (1990) PMID:2169760
- Smeekens SP et al. Identification of a cDNA encoding a second putative prohormone convertase related to PC2 in AtT20 cells and islets of Langerhans. Proc Natl Acad Sci U S A 88:340-4 (1991) PMID:1988934
- Steiner DF et al. The new enzymology of precursor processing endoproteases. J Biol Chem 267:23435-8 (1992) PMID:1429684
- Seidah NG and Chretien M. Pro-protein convertases of subtilisin/kexin family. Methods Enzymol 244:175-88 (1994) PMID:7845206
- Jean F et al. An internally quenched fluorogenic substrate of prohormone convertase 1 and furin leads to a potent prohormone convertase inhibitor. Biochem J 307 ( Pt 3):689-95 (1995) PMID:7741698
